Organism: Salmonella typhi

Sub-pathway: L-glutamate 5-semialdehyde from L-glutamate
Step 1 of 2: Glutamate 5-kinase, gene proB (STY0366), UniProt P65793, EC 2.7.2.11
  L-glutamate + ATP = L-glutamyl 5-phosphate + ADP [RHEA:14877]
  Location: Cytoplasm
  Function: Catalyzes the transfer of a phosphate group to glutamate to form L-glutamate 5-phosphate.
  Evidence for the pathway: by sequence model
Step 2 of 2: Gamma-glutamyl phosphate reductase, gene proA (STY0367), UniProt Q8Z932, EC 1.2.1.41
  L-glutamate 5-semialdehyde + phosphate + NADP(+) = L-glutamyl 5-phosphate + NADPH + H(+) [RHEA:19541]
  Location: Cytoplasm
  Function: Catalyzes the NADPH-dependent reduction of L-glutamate 5-phosphate into L-glutamate 5-semialdehyde and phosphate. The product spontaneously undergoes cyclization to form 1-pyrroline-5-carboxylate.
  Evidence for the pathway: by sequence model

Pathway: L-proline biosynthesis (amino-acid biosynthesis) in Salmonella typhi.
